NOS3
Organism: Homo sapiens
Identifier: P29474
Protein name: Nitric oxide synthase 3

Regulation collected from pathway and interaction resources:
- AKT1 (RAC-alpha serine/threonine-protein kinase) activates NOS3 [ACSN, BioGRID, Cui2007, HPRD, HPRD-phos, Lit-BM-17, NCI-PID, NetworKIN, PhosphoPoint, PhosphoSite, REACH, RLIMS-P, SIGNOR, SPIKE, Sparser, Wang, iPTMnet, phosphoELM; PMID 10722653, 10949026, 11715018, 11756412, 11923280, 15169778, 15808505, 16697215, 17052453, 17680028, 18372248, 18570873, 18636226, 20138985, 20214616, 20398329, 20832730, 9812896, 10376603, 11696579, 20166139, 12446767, 12791703, 16043647, 16126727, 17570479, 11425855, 23397142, 25241761, 10376602, 10908731, 11029403, 11044445, 11729179, 11978735, 11988487, 12171920, 12431978, 12759249, 16839566, 17276402, 17319098, 18835939, 19654415, 20299462, 21388435, 22001744, 23103584, 23306779, 24379783, 25009123, 27322328, 31817387, 33758788, 18048761, 20363286]
- PRKACA (cAMP-dependent protein kinase catalytic subunit alpha) activates NOS3 [HPRD, NCI-PID, PhosphoSite, SIGNOR, Wang, iPTMnet, phosphoELM; PMID 10376603, 12522122, 15319357, 16270749, 16873402, 16946136, 17572401, 26132171, 31923467, 33429979, 34026871, 34204249, 34499618, 10376602, 10908731, 11729179, 11978735, 12171920, 16839566, 24379783]
- PRKCA (Protein kinase C alpha type) inhibits NOS3 [PhosphoSite, REACH, SIGNOR, Sparser, iPTMnet, phosphoELM; PMID 11729179, 12384459, 12869534, 12952971, 12574113, 12644458, 16527820, 16527893, 18622039, 21757745, 33539947, 21797845, 24379783, 24612481, 25020117, 25814956, 27106139, 27191895, 28833096]
- CALM1 (Calmodulin-1) activates NOS3 [BioGRID, HINT, InnateDB, Lit-BM-17, NCI-PID, REACH, SIGNOR, Wang; PMID 11397791, 22486744, 24495081, 27696828, 19358819, 20705923, 10376602, 10376603, 10908731, 11978735, 12171920, 16839566, 23284736, 25643147, 26901291, 24379783]
- CALM3 (Calmodulin-3) activates NOS3 [HINT, InnateDB, Lit-BM-17, NCI-PID, REACH, SIGNOR, Wang; PMID 11397791, 19358819, 22486744, 9115269, 20705923, 10376602, 10376603, 10908731, 11978735, 12171920, 16839566, 23284736, 25643147, 26901291, 24379783]
- CALM2 (Calmodulin-2) activates NOS3 [InnateDB, Lit-BM-17, NCI-PID, REACH, SIGNOR, Wang; PMID 19358819, 11397791, 20705923, 22486744, 10376602, 10376603, 10908731, 11978735, 12171920, 16839566, 23284736, 25643147, 26901291, 24379783]
- PRKAA1 (5'-AMP-activated protein kinase catalytic subunit alpha-1) activates NOS3 [HPRD, PhosphoSite, REACH, SIGNOR, Sparser, iPTMnet, phosphoELM; PMID 10376603, 11696579, 12446767, 12791703, 16043647, 16126727, 18303014, 21597006, 24379783, 30217073]
- PTK2B (Protein-tyrosine kinase 2-beta) inhibits NOS3 [PhosphoSite, REACH, SIGNOR, Sparser, iPTMnet; PMID 18483407, 28444132, 29030392, 19934023, 25594051, 26184181, 32383522, 33670865]
- HSP90AA1 (Heat shock protein HSP 90-alpha) activates NOS3 [BioGRID, Cui2007, HINT, HPRD, Lit-BM-17, SIGNOR, Wang; PMID 12124224, 16410806, 11425855, 11744239, 11988487, 12676772, 9580552]
- PIM1 (Serine/threonine-protein kinase pim-1) acts on NOS3 [PhosphoSite; PMID 10671564, 15136572, 19962452, 20479254, 23768697, 26598507, 27758765]
- ADIPOQ (Adiponectin) activates NOS3 [REACH, Sparser, Wang; PMID 19131647, 20098632, 23320148, 23459195, 25865302, 31744135]
- PRKAA2 (5'-AMP-activated protein kinase catalytic subunit alpha-2) acts on NOS3 [PhosphoSite, iPTMnet; PMID 10376603, 11696579, 12446767, 12791703, 16043647, 16126727]
- KNG1 (Kininogen-1) inhibits NOS3 [REACH, Wang; PMID 11470796, 17618301, 18758513, 22155161, 23745825]
- SRC (Proto-oncogene tyrosine-protein kinase Src) activates NOS3 [REACH, SIGNOR, Sparser, phosphoELM; PMID 16123043, 19342700, 20353820, 32653904]
- APP (Amyloid-beta precursor protein) acts on NOS3 [Lit-BM-17, REACH; PMID 21163940, 25935150, 29374229]
- PRKAA1+PRKAA2+PRKAB1+PRKAB2+PRKAG1+PRKAG2+PRKAG3 complex activates (majority of sources) or inhibits NOS3 [SIGNOR; PMID 11729179, 18303014, 24379783]
- PRKAG2 (5'-AMP-activated protein kinase subunit gamma-2) acts on NOS3 [SIGNOR; PMID 11729179, 18303014, 24379783]
- PRKCB (Protein kinase C beta type) inhibits NOS3 [REACH, SIGNOR, iPTMnet; PMID 23204109, 24379783, 24790142]
- TRPV1 (Transient receptor potential cation channel subfamily V member 1) acts on NOS3 [Sparser, TRIP; PMID 20674858, 22451268, 21493704]
- BDKRB2 (B2 bradykinin receptor) inhibits NOS3 [HPRD, Wang; PMID 10510297, 10681501]
- CDK5 (Cyclin-dependent kinase 5) inhibits NOS3 [PhosphoSite, REACH, SIGNOR, Sparser, dbPTM, iPTMnet; PMID 20213743, 25177270]
- GHRL (Appetite-regulating hormone) activates NOS3 [REACH, Wang; PMID 32565790, 34354597]
- KDR (Vascular endothelial growth factor receptor 2) activates NOS3 [REACH, Wang; PMID 22745786, 25594051]
- PPP2R5A (Serine/threonine-protein phosphatase 2A 56 kDa regulatory subunit alpha isoform) acts on NOS3 [HPRD, HPRD-phos; PMID 11397791, 12501214]
- PRKCD (Protein kinase C delta type) inhibits (majority of sources) or activates NOS3 [NCI-PID, SIGNOR, Wang, iPTMnet; PMID 17210830, 24379783]
- PRKCE (Protein kinase C epsilon type) inhibits NOS3 [REACH, SIGNOR, Sparser, iPTMnet; PMID 20350291, 24379783]
- VEGFA (Vascular endothelial growth factor A, long form) activates NOS3 [Sparser, Wang; PMID 20084057, 23284736]
- ABL1 (Tyrosine-protein kinase ABL1) activates NOS3 [PhosphoSite, SIGNOR; PMID 32653904]
- ACTN4 (Alpha-actinin-4) inhibits NOS3 [HINT, InnateDB, Wang; PMID 18180332]
- AKT2 (RAC-beta serine/threonine-protein kinase) activates NOS3 [PhosphoPoint, SIGNOR, Wang, iPTMnet; PMID 24379783]
- AKT3 (RAC-gamma serine/threonine-protein kinase) activates NOS3 [KEGG, SIGNOR, Wang, iPTMnet; PMID 24379783]
- ARNT+HIF1A complex acts on NOS3 [SPIKE; PMID 12963737]
- EPHB4 (Ephrin type-B receptor 4) activates NOS3 [SIGNOR; PMID 26817610]
- ESR2 (Estrogen receptor beta) activates NOS3 [NCI-PID, Wang; PMID 11981029]
- FOXO1 (Forkhead box protein O1) acts on NOS3 [SPIKE; PMID 16100571]
- FOXO3 (Forkhead box protein O3) inhibits NOS3 [SPIKE; PMID 16100571]
- HSP90AB1 (Heat shock protein HSP 90-beta) activates NOS3 [SIGNOR; PMID 9580552]
- NMT1 (Glycylpeptide N-tetradecanoyltransferase 1) acts on NOS3 [HPRD, HPRD-phos; PMID 7512951]
- PPP1CA (Serine/threonine-protein phosphatase PP1-alpha catalytic subunit) activates NOS3 [DEPOD, SIGNOR; PMID 19036824]
- PPP1CB (Serine/threonine-protein phosphatase PP1-beta catalytic subunit) activates NOS3 [DEPOD, SIGNOR; PMID 19036824]
- PPP1CC (Serine/threonine-protein phosphatase PP1-gamma catalytic subunit) activates NOS3 [DEPOD, SIGNOR; PMID 19036824]
- PRKAB1 (5'-AMP-activated protein kinase subunit beta-1) activates NOS3 [SIGNOR, Wang, iPTMnet; PMID 11729179]
- PRKACG (cAMP-dependent protein kinase catalytic subunit gamma) activates NOS3 [SIGNOR, iPTMnet; PMID 11729179]
- PRKCG (Protein kinase C gamma type) inhibits NOS3 [SIGNOR, iPTMnet; PMID 24379783]
- PRKCH (Protein kinase C eta type) inhibits NOS3 [SIGNOR, iPTMnet; PMID 24379783]
- PRKCH (PRKCH upstream open reading frame 2) inhibits NOS3 [SIGNOR, iPTMnet; PMID 24379783]
- PRKCI (Protein kinase C iota type) inhibits NOS3 [SIGNOR, iPTMnet; PMID 24379783]
- PRKCQ (Protein kinase C theta type) inhibits NOS3 [SIGNOR, iPTMnet; PMID 24379783]
- PRKCZ (Protein kinase C zeta type) inhibits NOS3 [SIGNOR, iPTMnet; PMID 24379783]
- PTPRB (Receptor-type tyrosine-protein phosphatase beta) inhibits NOS3 [SIGNOR; PMID 32653904]
- ROCK2 (Rho-associated protein kinase 2) inhibits NOS3 [KEGG, Sparser, Wang, iPTMnet; PMID 23601011]
- SP1 (Transcription factor Sp1) activates NOS3 [HPRD, SPIKE; PMID 7541039]
- TP53 (Cellular tumor antigen p53) inhibits NOS3 [SPIKE; PMID 18431400]
- Signalling regulators without a cited paper, each activates NOS3: ACTB, ARNT, CAMK2B, CDK5RAP3, COPS5, CREB1, EP300, ESR1, FOSL1, FSTL1, GH1, GNAI2, GNAI3, GNAO1, GNAZ, GNB1, GNG2, HIF1A, JUN, JUNB, LYPLA1, PLCG2 [Wang]; CALML6, GNAI1, PLCG1 [KEGG, Wang]; CAMK1D [KEGG]
- Signalling regulators without a cited paper, each acts on NOS3: PDK1, PRKX, PRKY [HPRD, PhosphoSite, phosphoELM]; PRKG2 [HPRD, PhosphoSite, iPTMnet, phosphoELM]
- SP1 (Transcription factor Sp1) induces transcription of NOS3 [DoRothEA-A, ExTRI, HTRI, HTRIdb, NTNU.Curated, TFactS, TRRD, TRRUST, DoRothEA confidence A; PMID 10574932, 10713142, 12270858, 12684688, 12759366, 15061658, 15180995, 15722551, 18624763, 19105596, 9614091]
- KLF2 (Krueppel-like factor 2) induces transcription of NOS3 [ExTRI, GOA, KEGG, TRRUST, DoRothEA confidence A; PMID 15718498, 15834135, 16043642, 18218985, 20551324, 22178876, 22987017]
- FOSB+JUN complex induces transcription of NOS3 [ExTRI, GEREDB, NTNU.Curated, TRRUST; PMID 11382920, 16453281, 17919072, 17933457, 18556800, 20371606]
- FOSB+JUNB complex induces transcription of NOS3 [ExTRI, GEREDB, NTNU.Curated, TRRUST; PMID 11382920, 16453281, 17919072, 17933457, 18556800, 20371606]
- FOSB+JUND complex induces transcription of NOS3 [ExTRI, GEREDB, NTNU.Curated, TRRUST; PMID 11382920, 16453281, 17919072, 17933457, 18556800, 20371606]
- FOSL1+JUN complex induces transcription of NOS3 [ExTRI, GEREDB, NTNU.Curated, TRRUST; PMID 11382920, 16453281, 17919072, 17933457, 18556800, 20371606]
- FOSL1+JUNB complex induces transcription of NOS3 [ExTRI, GEREDB, NTNU.Curated, TRRUST; PMID 11382920, 16453281, 17919072, 17933457, 18556800, 20371606]
- FOSL1+JUND complex induces transcription of NOS3 [ExTRI, GEREDB, NTNU.Curated, TRRUST; PMID 11382920, 16453281, 17919072, 17933457, 18556800, 20371606]
- FOSL2+JUN complex induces transcription of NOS3 [ExTRI, GEREDB, NTNU.Curated, TRRUST; PMID 11382920, 16453281, 17919072, 17933457, 18556800, 20371606]
- FOSL2+JUNB complex induces transcription of NOS3 [ExTRI, GEREDB, NTNU.Curated, TRRUST; PMID 11382920, 16453281, 17919072, 17933457, 18556800, 20371606]
- FOSL2+JUND complex induces transcription of NOS3 [ExTRI, GEREDB, NTNU.Curated, TRRUST; PMID 11382920, 16453281, 17919072, 17933457, 18556800, 20371606]
- FOS+JUN complex induces transcription of NOS3 [ExTRI, GEREDB, NTNU.Curated, TRRUST; PMID 11382920, 16453281, 17919072, 17933457, 18556800, 20371606]
- FOS+JUNB complex induces transcription of NOS3 [ExTRI, GEREDB, NTNU.Curated, TRRUST; PMID 11382920, 16453281, 17919072, 17933457, 18556800, 20371606]
- FOS+JUND complex induces transcription of NOS3 [ExTRI, GEREDB, NTNU.Curated, TRRUST; PMID 11382920, 16453281, 17919072, 17933457, 18556800, 20371606]
- JUN complex induces transcription of NOS3 [ExTRI, GEREDB, NTNU.Curated, TRRUST; PMID 11382920, 16453281, 17919072, 17933457, 18556800, 20371606]
- JUN (Transcription factor Jun) induces transcription of NOS3 [ENCODE-distal, ExTRI, GEREDB, NTNU.Curated, TRRUST, DoRothEA confidence D; PMID 11382920, 16453281, 17919072, 17933457, 18556800, 20371606]
- JUNB complex induces transcription of NOS3 [ExTRI, GEREDB, NTNU.Curated, TRRUST; PMID 11382920, 16453281, 17919072, 17933457, 18556800, 20371606]
- JUNB+JUND complex induces transcription of NOS3 [ExTRI, GEREDB, NTNU.Curated, TRRUST; PMID 11382920, 16453281, 17919072, 17933457, 18556800, 20371606]
- JUND complex induces transcription of NOS3 [ExTRI, GEREDB, NTNU.Curated, TRRUST; PMID 11382920, 16453281, 17919072, 17933457, 18556800, 20371606]
- JUN+JUNB complex induces transcription of NOS3 [ExTRI, GEREDB, NTNU.Curated, TRRUST; PMID 11382920, 16453281, 17919072, 17933457, 18556800, 20371606]
- JUN+JUND complex induces transcription of NOS3 [ExTRI, GEREDB, NTNU.Curated, TRRUST; PMID 11382920, 16453281, 17919072, 17933457, 18556800, 20371606]
- NFKB1 complex induces transcription of NOS3 [DoRothEA-A, ExTRI, HTRI, TRRUST; PMID 10393859, 14570928, 16099468, 17081374, 17644577, 18397880]
- NFKB1+NFKB2 complex induces transcription of NOS3 [DoRothEA-A, ExTRI, HTRI, TRRUST; PMID 10393859, 14570928, 16099468, 17081374, 17644577, 18397880]
- NFKB1+REL complex induces transcription of NOS3 [DoRothEA-A, ExTRI, HTRI, TRRUST; PMID 10393859, 14570928, 16099468, 17081374, 17644577, 18397880]
- NFKB1+RELA complex induces transcription of NOS3 [DoRothEA-A, ExTRI, HTRI, TRRUST; PMID 10393859, 14570928, 16099468, 17081374, 17644577, 18397880]
- NFKB1+RELB complex induces transcription of NOS3 [DoRothEA-A, ExTRI, HTRI, TRRUST; PMID 10393859, 14570928, 16099468, 17081374, 17644577, 18397880]
- NFKB2 complex induces transcription of NOS3 [DoRothEA-A, ExTRI, HTRI, TRRUST; PMID 10393859, 14570928, 16099468, 17081374, 17644577, 18397880]
- NFKB2+REL complex induces transcription of NOS3 [DoRothEA-A, ExTRI, HTRI, TRRUST; PMID 10393859, 14570928, 16099468, 17081374, 17644577, 18397880]
- NFKB2+RELA complex induces transcription of NOS3 [DoRothEA-A, ExTRI, HTRI, TRRUST; PMID 10393859, 14570928, 16099468, 17081374, 17644577, 18397880]
- NFKB2+RELB complex induces transcription of NOS3 [DoRothEA-A, ExTRI, HTRI, TRRUST; PMID 10393859, 14570928, 16099468, 17081374, 17644577, 18397880]
- REL complex induces transcription of NOS3 [DoRothEA-A, ExTRI, HTRI, TRRUST; PMID 10393859, 14570928, 16099468, 17081374, 17644577, 18397880]
- RELA complex induces transcription of NOS3 [DoRothEA-A, ExTRI, HTRI, TRRUST; PMID 10393859, 14570928, 16099468, 17081374, 17644577, 18397880]
- RELA+RELB complex induces transcription of NOS3 [DoRothEA-A, ExTRI, HTRI, TRRUST; PMID 10393859, 14570928, 16099468, 17081374, 17644577, 18397880]
- RELB complex induces transcription of NOS3 [DoRothEA-A, ExTRI, HTRI, TRRUST; PMID 10393859, 14570928, 16099468, 17081374, 17644577, 18397880]
- REL+RELA complex induces transcription of NOS3 [DoRothEA-A, ExTRI, HTRI, TRRUST; PMID 10393859, 14570928, 16099468, 17081374, 17644577, 18397880]
- REL+RELB complex induces transcription of NOS3 [DoRothEA-A, ExTRI, HTRI, TRRUST; PMID 10393859, 14570928, 16099468, 17081374, 17644577, 18397880]
- ESR1 (Estrogen receptor) induces transcription of NOS3 [ExTRI, GEREDB, PAZAR, RegNetwork, TRED, DoRothEA confidence A; PMID 10690351, 11029009, 14742696, 19914929, 22052999]
- NFKB1 (Nuclear factor NF-kappa-B p105 subunit) induces transcription of NOS3 [DoRothEA-A, ExTRI, HTRI, HTRIdb, KEGG, TRRUST, DoRothEA confidence A; PMID 14570928, 17081374, 17644577, 18397880]
- PPARG (Peroxisome proliferator-activated receptor gamma) induces transcription of NOS3 [ExTRI, GEREDB, NTNU.Curated; PMID 15590897, 16020752, 19666848, 19732722]
- STAT3 (Signal transducer and activator of transcription 3) represses transcription of NOS3 [ExTRI, HTRI, HTRIdb, NTNU.Curated, DoRothEA confidence D; PMID 16887796, 19118090, 19754268, 21611796]
- PPARA (Peroxisome proliferator-activated receptor alpha) induces transcription of NOS3 [ExTRI, GEREDB, NTNU.Curated; PMID 14751809, 16842672, 17105827]
- RELA (Transcription factor p65) induces transcription of NOS3 [DoRothEA-A, ExTRI, HTRI, HTRIdb, TRRUST, DoRothEA confidence A; PMID 14570928, 17081374, 18397880]
- SP3 (Transcription factor Sp3) induces transcription of NOS3 [DoRothEA-A, ExTRI, GEREDB, HTRI, HTRIdb, RegNetwork, TFactS, TRED, TRRD, TRRUST, DoRothEA confidence A; PMID 12759366, 14555463, 15180995]
- CREB1 (Cyclic AMP-responsive element-binding protein 1) induces transcription of NOS3 [ExTRI, NTNU.Curated; PMID 16497991, 16651461]
- FOXO1 (Forkhead box protein O1) represses transcription of NOS3 [ExTRI, NTNU.Curated, Pavlidis2021, TFactS, TFe, DoRothEA confidence A; PMID 16100571, 23002242]
- KLF4 (Krueppel-like factor 4) induces transcription of NOS3 [GEREDB, GOA; PMID 17339326, 22430140]
- SMAD2 (SMAD family member 2) induces transcription of NOS3 [ExTRI, NTNU.Curated; PMID 12411395, 17058229]
- TP53 (Cellular tumor antigen p53) represses transcription of NOS3 [ExTRI, NTNU.Curated, RegNetwork, TRED, DoRothEA confidence D; PMID 10608825, 20947822]
- ARNT (Aryl hydrocarbon receptor nuclear translocator) regulates transcription of NOS3 [PAZAR; PMID 12963737]
- ATF2 (Cyclic AMP-dependent transcription factor ATF-2) represses transcription of NOS3 [DoRothEA-A, ExTRI, HTRI, HTRIdb, TRRUST, DoRothEA confidence A; PMID 16497991]
- BRCA1 (Breast cancer type 1 susceptibility protein) induces transcription of NOS3 [GOA; PMID 23415688]
- DDIT3 (DNA damage-inducible transcript 3 protein) represses transcription of NOS3 [ExTRI, TRRUST, DoRothEA confidence D; PMID 22265908]
- DDIT3 (DDIT3 upstream open reading frame protein) represses transcription of NOS3 [ExTRI, TRRUST, DoRothEA confidence D; PMID 22265908]
- ERG (Transcriptional regulator ERG) induces transcription of NOS3 [ARACNe-GTEx, DoRothEA-A, HTRI, HTRIdb, RegNetwork, TRED, DoRothEA confidence A; PMID 11013235]
- ESRRA (Steroid hormone receptor ERR1) induces transcription of NOS3 [ExTRI, NTNU.Curated; PMID 14610283]
- ETS1 (Protein C-ets-1) induces transcription of NOS3 [ARACNe-GTEx, ExTRI, NTNU.Curated, PAZAR, ReMap, RegNetwork, TRED, DoRothEA confidence A; PMID 15180995]
- ETV4 (ETS translocation variant 4) induces transcription of NOS3 [ExTRI, NTNU.Curated, RegNetwork, TRED, DoRothEA confidence D; PMID 9614091]
- FOXO3 (Forkhead box protein O3) represses transcription of NOS3 [ExTRI, TFactS, TFe, DoRothEA confidence A; PMID 16100571]
- GATA2 (Endothelial transcription factor GATA-2) induces transcription of NOS3 [ENCODE-distal, ExTRI, NTNU.Curated, PAZAR, TRRUST, DoRothEA confidence A; PMID 10713142]
- GATA4 (Transcription factor GATA-4) induces transcription of NOS3 [DoRothEA-A, ExTRI, GEREDB, HTRI, HTRIdb, TRRUST, DoRothEA confidence A; PMID 14555463]
- HDAC1 (Histone deacetylase 1) represses transcription of NOS3 [TRRUST; PMID 22848708]
- NKX2-5 (Homeobox protein Nkx-2.5) induces transcription of NOS3 [GOA; PMID 29325903]
- TERF2 (Telomeric repeat-binding factor 2) induces transcription of NOS3 [GOA; PMID 11927518]
- Transcription factors without a cited paper, each regulates transcription of NOS3: HIF1A [KEGG, PAZAR, TFe, DoRothEA confidence A]
- hsa-miR-155-5p targets the mRNA of NOS3 [miRTarBase; PMID 23108656, 36866732]
- hsa-miR-24-3p targets the mRNA of NOS3 [miRTarBase; PMID 23774796, 25920448]
- hsa-miR-124-3p targets the mRNA of NOS3 [miRTarBase; PMID 32692577]
- hsa-miR-335 targets the mRNA of NOS3 [miRTarBase; PMID 36866732]
- hsa-miR-383-5p targets the mRNA of NOS3 [miRTarBase; PMID 36866732]
- Small molecules without a cited paper, each acts on NOS3: 126941, 216239, 30323, 5329102, 5865, 5978, 6253 [CancerDrugsDB]
- Myristoylation at Gly2 by NMT1 [HPRD; PMID 7512951]
- Dephosphorylation at Tyr81 by PTPRB [SIGNOR; PMID 32653904]
- Phosphorylation at Tyr81 by SRC [REACH, SIGNOR, Sparser; PMID 19342700, 32653904]; ABL1 [PhosphoSite, SIGNOR; PMID 32653904]
- Phosphorylation at Ser114 by CDK5 [PhosphoSite, REACH, SIGNOR, Sparser, dbPTM; PMID 20213743, 25177270]
- Dephosphorylation at Thr495 by PPP1CA [DEPOD, SIGNOR; PMID 19036824]; PPP1CC [DEPOD, SIGNOR; PMID 19036824]; PPP1CB [DEPOD, SIGNOR; PMID 19036824]; PPP2R5A [HPRD; PMID 11397791]
- Phosphorylation at Thr495 by PRKCA [PhosphoSite, REACH, SIGNOR, Sparser, phosphoELM; PMID 21797845, 24379783, 24612481, 25020117, 25814956, 27191895, 28833096]; PRKAA1 [SIGNOR, Sparser; PMID 24379783, 30217073]; PRKCB [REACH, SIGNOR; PMID 24379783, 24790142]; PRKCG [SIGNOR; PMID 24379783]; PPP1CA [SIGNOR; PMID 19036824]; PRKAG2 [SIGNOR; PMID 24379783]; PRKAG1 [SIGNOR; PMID 24379783]; PRKAG3 [SIGNOR; PMID 24379783]; PRKAB1 [SIGNOR; PMID 24379783]; PRKAB2 [SIGNOR; PMID 24379783]; PRKAA2 [SIGNOR; PMID 24379783]; PRKCE [SIGNOR; PMID 24379783]; PRKCZ [SIGNOR; PMID 24379783]; PPP1CC [SIGNOR; PMID 19036824]; PPP1CB [SIGNOR; PMID 19036824]; PRKCQ [SIGNOR; PMID 24379783]; PRKCD [SIGNOR; PMID 24379783]; PRKCI [SIGNOR; PMID 24379783]; PRKCH [SIGNOR; PMID 24379783]; PRKCH [SIGNOR; PMID 24379783]; PRKACA [PhosphoSite, phosphoELM]; PRKG2 [PhosphoSite, phosphoELM]
- Phosphorylation at Ser615 by AKT3 [SIGNOR; PMID 24379783]; PRKACA [PhosphoSite, SIGNOR, phosphoELM; PMID 24379783]; AKT1 [PhosphoSite, SIGNOR, phosphoELM; PMID 24379783]; AKT2 [SIGNOR; PMID 24379783]; PDK1 [PhosphoSite, phosphoELM]
- Phosphorylation at Ser633 by PRKACA [HPRD, NCI-PID, PhosphoSite, SIGNOR, phosphoELM; PMID 10376602, 10376603, 10908731, 11978735, 12171920, 16839566, 24379783]; PRKAA1 [HPRD, PhosphoSite, phosphoELM]; PRKG2 [HPRD, PhosphoSite, phosphoELM]; PIM1 [PhosphoSite]; PRKX [HPRD, PhosphoSite, phosphoELM]; PRKY [HPRD, PhosphoSite, phosphoELM]
- Phosphorylation at Tyr657 by PTK2B [PhosphoSite, REACH, SIGNOR, Sparser; PMID 18483407, 19934023, 26184181, 32383522, 33670865]
- Dephosphorylation at Ser1177 by PPP2R5A [HPRD; PMID 12501214]
- Phosphorylation at Ser1177 by AKT1 [HPRD, KEA, NCI-PID, PhosphoSite, REACH, SIGNOR, Sparser, phosphoELM; PMID 10376603, 11696579, 20166139, 12446767, 12791703, 16043647, 16126727, 10376602, 11029403, 11044445, 11425855, 11729179, 12431978, 12759249, 17276402, 17319098, 18835939, 19654415, 20299462, 21388435, 23103584, 23306779, 25009123, 31817387, 33758788]; PRKAG2 [HPRD, KEA, PhosphoSite, REACH, SIGNOR, phosphoELM; PMID 10376603, 11696579, 12446767, 12791703, 16043647, 16126727, 11729179, 18303014, 21597006]; PRKAG1 [HPRD, KEA, PhosphoSite, REACH, SIGNOR, phosphoELM; PMID 10376603, 11696579, 12446767, 12791703, 16043647, 16126727, 11729179, 18303014, 21597006]; PRKAG3 [HPRD, KEA, PhosphoSite, REACH, SIGNOR, phosphoELM; PMID 10376603, 11696579, 12446767, 12791703, 16043647, 16126727, 11729179, 18303014, 21597006]; PRKAA1 [HPRD, KEA, PhosphoSite, REACH, SIGNOR, phosphoELM; PMID 10376603, 11696579, 12446767, 12791703, 16043647, 16126727, 11729179, 18303014, 21597006]; PRKAB1 [HPRD, KEA, PhosphoSite, REACH, SIGNOR, phosphoELM; PMID 10376603, 11696579, 12446767, 12791703, 16043647, 16126727, 11729179, 18303014, 21597006]; PRKAB2 [HPRD, KEA, PhosphoSite, REACH, SIGNOR, phosphoELM; PMID 10376603, 11696579, 12446767, 12791703, 16043647, 16126727, 11729179, 18303014, 21597006]; PRKAA2 [HPRD, KEA, PhosphoSite, REACH, SIGNOR, phosphoELM; PMID 10376603, 11696579, 12446767, 12791703, 16043647, 16126727, 11729179, 18303014, 21597006]; PRKACG [SIGNOR; PMID 11729179]; PRKACA [HPRD, PhosphoSite, SIGNOR, phosphoELM; PMID 11729179]; PRKG2 [HPRD, PhosphoSite, phosphoELM]; PDK1 [HPRD, PhosphoSite, phosphoELM]
- Phosphorylation at Ser1179 by PKN2 [PhosphoSite, REACH; PMID 34499618]; PDK1 [PhosphoSite, phosphoELM]
- Binding partners, no direction known: ACTN2 [HINT, InnateDB; PMID 18180332]; CAV1 [Cui2007, HINT, HPRD, Wang; PMID 11425855, 17502619, 8910295]; HEBP1 [KEGG]; KRIT1 [Cui2007, Wang]; NFE2L2 [KEGG]; NOS3 [BioGRID, HINT, HPRD, Lit-BM-17; PMID 12176133, 12437348, 15721862, 10074942, 11149895, 18849972, 25286850, 28422508, 28776992, 29091437, 30335983, 30802056, 32302123, 35772285, 37433128, 38417024, 8995432, 9516116]; NOSIP [HPRD, Lit-BM-17; PMID 11149895, 16135813]; NOSTRIN [HINT, HPRD, IntAct, Lit-BM-17; PMID 12446846, 16234328]

Intercellular roles and location: intracellular, plasma membrane, receptor
SIGNOR pathways: VEGF Signaling
NetPath pathways: Advanced glycation end-products (AGE/RAGE); Epidermal growth factor receptor (EGFR); Gastrin; Ghrelin; Leptin; Tumor necrosis factor (TNF) alpha